guanidinopropionase
Rhea reaction RHEA:16029

Enzyme classification: EC 3.5.3.17, guanidinopropionase
Equation: 3-guanidinopropanoate + H2O = urea + beta-alanine
Left side:
- 3-guanidinopropanoate [3-guanidinopropanoic acid zwitterion]: CHEBI:57593; formula C4H9N3O2, charge 0; SMILES NC(=[NH2+])NCCC(=O)[O-]
- H2O [water]: CHEBI:15377; formula H2O, charge 0; SMILES O
Right side:
- urea: CHEBI:16199; formula CH4N2O, charge 0; SMILES NC(N)=O
- beta-alanine [β-alanine zwitterion]: CHEBI:57966; formula C3H7NO2, charge 0; SMILES [NH3+]CCC(=O)[O-]
Reaction SMILES (left to right): NC(=[NH2+])NCCC(=O)[O-].[H]O[H]>>NC(N)=O.[NH3+]CCC(=O)[O-]
Status: approved, chemically balanced.
Gene Ontology function: GO:0047972 guanidinopropionase activity
Cross-references: MetaCyc GUANIDINOPROPIONASE-RXN; KEGG R00913
Comment: Published in: "Characterization of 3-guanidinopropionate amidinohydrolase from Pseudomonas aeruginosa and a comparative study with 4-guanidinobutyrate amidinohydrolase from another Pseudomonas." Yorifuji, T., Sugai, I., Matsumoto, H. and Tabuchi, A. Agric. Biol. Chem. 46:1361-1363 (1982).

Enzymes curated in Swiss-Prot (4 proteins, 4 organisms):
- Homo sapiens (Human): AGMAT, Guanidino acid hydrolase, mitochondrial (Q9BSE5; physiological direction left-to-right; experimental; PMID:36543883)
- Pseudomonas aeruginosa (strain ATCC 15692 / DSM 22644 / CIP 104116 / JCM 14847 / LMG 12228 / 1C / PRS 101 / PAO1): gpuA, Guanidinopropionase (Q9I6K2; experimental; PMID:21600989)
- Mus musculus (Mouse): Agmat, Guanidino acid hydrolase, mitochondrial (A2AS89; physiological direction left-to-right; by similarity)
- Rattus norvegicus (Rat): Agmat, Guanidino acid hydrolase, mitochondrial (Q0D2L3; physiological direction left-to-right; by similarity)

Literature: PMID:36543883, PMID:21600989
